Incorporation of scopoletin into the lignin polymer
Overexpression of the scopoletin biosynthetic pathway enhances lignocellulosic biomass processing. Lennart Hoengenaert, et al. Sci Adv. 2022 Jul;8(28):eabo5738. PMC9278857, F5

GC-MS analysis of selected DFRC cleavage products from isolated EL of (A) WT, (B) SCOP-1, and (C) SCOP-2 lines. 4-O etherified scopoletin and 8-O etherified scopoletin were detected with an m/z of 193 and 192, respectively. (D) Putative routes of scopoletin incorporation together with the expected chemical markers after DFRC analysis. Scopoletin covalently couples into the lignin polymer via radical coupling, giving rise to scopoletin as a starting unit (route i), as an internalized unit (route ii), and as a phenolic end unit (route iii). Ar stands for aryl, e.g., a G or S unit, or a unit derived from a second scopoletin monomer. Mw, weight-average molecular weight.
